Purine and Pyrimidine Biosynthesis in Methanosarcina acetivorans C2A
Subsystem of OptFlux repository model iVS941, a genome-scale metabolic model of Methanosarcina acetivorans C2A. It holds 19 reactions and 27 genes.
The model file names no subsystems; reactions are grouped by the subsystem or pathway that their identifiers have in BiGG, VMH, KEGG or MetaCyc, so a group may be only a fragment of its pathway.

reaction | equation | compartment | EC | gene rule | PMID
adenylosuccinate synthase | L Aspartate + GTP + IMP => N6 1 2 Dicarboxyethyl AMP + GDP + 2 H + Phosphate | cytosol | 6.3.4.4 | MA_RS10005 [MA1919] or MA_RS21480 [MA4118] | -
phosphoribosylaminoimidazolecarboxamide formyltransferase | 10 Formyltetrahydrofolate + 5 Amino 1 5 Phospho D ribosyl imidazole 4 carboxamide <=> 5 Formamido 1 5 phospho D ribosyl imidazole 4 carboxamide + 5 6 7 8 Tetrahydrofolate | cytosol | 2.1.2.3 | purH [MA4012] | -
IMP cyclohydrolase | H2O + IMP <=> 5 Formamido 1 5 phospho D ribosyl imidazole 4 carboxamide | cytosol | 2.1.2.3, 3.5.4.10 | purH [MA4012] | -
phosphoribosylglycinamide formyltransferase | 10 Formyltetrahydrofolate + N1 5 Phospho D ribosyl glycinamide <=> N2 Formyl N1 5 phospho D ribosyl glycinamide + H + 5 6 7 8 Tetrahydrofolate | cytosol | 2.1.2.2 | purN [MA0316] or purN [MA3522] | -
phosphoribosylformylglycinamidine synthase | ATP + N2 Formyl N1 5 phospho D ribosyl glycinamide + L Glutamine + H2O => ADP + 2 Formamido N1 5 phospho D ribosyl acetamidine + L Glutamate + H + Phosphate | cytosol | 6.3.5.3 | purQ [MA1963] or purL [MA4055] | -
phosphoribosylaminoimidazole synthase | ATP + 2 Formamido N1 5 phospho D ribosyl acetamidine => ADP + 5 amino 1 5 phospho D ribosyl imidazole + 2 H + Phosphate | cytosol | 6.3.3.1 | purM [MA0130] | -
phosphoribosylaminoimidazole carboxylase | 5 amino 1 5 phospho D ribosyl imidazole + ATP + Bicarbonate => 5 phosphoribosyl 5 carboxyaminoimidazole + ADP + H + Phosphate | cytosol | 6.3.4.18 | larB [MA0428] or MA_RS07140 [MA1376] | -
phosphoribosylaminoimidazole carboxylase mutase rxn | 5 amino 1 5 phospho D ribosyl imidazole 4 carboxylate <=> 5 phosphoribosyl 5 carboxyaminoimidazole | cytosol | 5.4.99.18 | larB [MA0428] or MA_RS07140 [MA1376] | -
aspartate carbamoyltransferase | L Aspartate + Carbamoyl phosphate => N Carbamoyl L aspartate + H + Phosphate | cytosol | 2.1.3.2 | pyrB [MA4502] | -
dihydroorotase | S Dihydroorotate + H2O <=> N Carbamoyl L aspartate + H | cytosol | 3.5.2.3 | MA_RS04645 [MA0892] | -
CTP synthase glutamine | ATP + L Glutamine + H2O + UTP => ADP + CTP + L Glutamate + 2 H + Phosphate | cytosol | 6.3.4.2 | pyrG [MA3279] | -
IMP dehydrogenase | H2O + IMP + NAD+ => H + Nicotinamide adenine dinucleotide reduced + Xanthosine 5 phosphate | cytosol | 1.1.1.205 | MA_RS24240 [MA4647] or relB [MA1815] | -
GMP synthase | ATP + Ammonium + Xanthosine 5 phosphate => AMP + GMP + 2 H + Diphosphate | cytosol | 6.3.5.2 | guaA [MA4511] or MA_RS23955 [MA4590] or MA_RS05995 [MA1151] or MA_RS14105 [MA2696] or MA_RS15545 [MA2966] | -
GMP synthase | ATP + L Glutamine + H2O + Xanthosine 5 phosphate => AMP + L Glutamate + GMP + 2 H + Diphosphate | cytosol | 6.3.5.2 | guaA [MA4511] or MA_RS23955 [MA4590] or MA_RS05995 [MA1151] or MA_RS14105 [MA2696] or MA_RS15545 [MA2966] | -
orotidine 5 phosphate decarboxylase | H + Orotidine 5 phosphate => CO2 + UMP | cytosol | 4.1.1.23 | pyrF [MA0969] | -
orotate phosphoribosyltransferase | Orotidine 5 phosphate + Diphosphate <=> Orotate + 5 Phospho alpha D ribose 1 diphosphate | cytosol | 2.4.2.10 | MA_RS04765 [MA0919] or MA_RS13100 [MA2520] or pyrE [MA3307] | -
glutamine phosphoribosyldiphosphate amidotransferase | L Glutamine + H2O + 5 Phospho alpha D ribose 1 diphosphate => L Glutamate + Diphosphate + 5 Phospho beta D ribosylamine | cytosol | 2.4.2.14 | purF [MA3193] | -
phosphoribosylglycinamide synthase | ATP + Glycine + 5 Phospho beta D ribosylamine <=> ADP + N1 5 Phospho D ribosyl glycinamide + H + Phosphate | cytosol | 6.3.4.13 | purD [MA3309] | -
yUMP synthetase | alpha D Ribose 5 phosphate + Uracil <=> H2O + Pseudouridine 5 phosphate | cytosol | - | MA_RS05755 [MA1105] or truA [MA0208] | -